Pathway figure: Wnt signaling pathway in diabetes mellitus
Paper: Carriers of a novel frame-shift insertion in WNT16a possess elevated pancreatic expression of TCF7L2. Eric W Howard, et al. BMC Genet. 2013;14:28-28. PMC3675375, Figure 1
Automatic matches of the figure's words to Homo sapiens gene names (unchecked): APC, CTNNB1, LRP6, LRP5
